# peptide/nickel transport system substrate-binding protein
KEGG ortholog K02035
Symbol: ABC.PE.S

[Pathways]
Quorum sensing (map02024)

[Functional classification]
KEGG Orthology (KO) > Brite Hierarchies > Protein families: signaling and cellular processes > Transporters
Transporters > ABC transporters, prokaryotic type > Peptide and nickel transporters > Peptides/nickel transporter

[Genes in model organisms]
Escherichia coli K-12 MG1655: ddpA, ygiS
Mycobacterium tuberculosis H37Rv: Rv2585c
Synechocystis sp. PCC 6803: sll1699, slr1740

[Cross-references]
COG: COG0747
TC: 3.A.1.5

[References]
Lessard IA and Walsh CT. VanX, a bacterial D-alanyl-D-alanine dipeptidase: resistance, immunity, or survival function? Proc Natl Acad Sci U S A 96:11028-32 (1999) doi:10.1073/pnas.96.20.11028
